The Gassericin (Gassericin) Family (TC 1.C.83)
==============================================

Transporter Classification Database family. Class 1: Channels/Pores; subclass 1.C: Pore-Forming Toxins (Proteins and Peptides). Superfamily: Circular Bacterial Bacteriocin (CBB) Superfamily. 2 transport systems.

1.C.83.1.1  Cyclic bacteriocin, Group II, Gassericin A (GaaA; 91 aas; 2 TMSs) (van Belkum et al., 2011)
Example: Gassericin of Lactobacillus gasseri (O24790) [Firmicutes]
Substrates: molecule
Protein: O24790 - Gassericin - Lactobacillus gasseri - 2 TMS - Cell membrane / Multi-pass membrane protein
PMIDs: 9648219, 19666732
Pfam: PF12173

1.C.83.1.2  Butyrivibriocins AR10, BviA (Kalmokoff and Teather 1997; Kalmokoff et al. 2003; Maqueda et al. 2008).
Example: Butyrivibriocin AR10 (BviA) of Butyrivibrio fibrisolvens [Firmicutes]
Substrates: molecule
Protein: Q9ZGP5 - Butyrivibriocin AR10 - Butyrivibrio fibrisolvens - 2 TMS